Pathway figure: Bone Metastatic Breast Cancer: Advances in Cell Signaling and Autophagy Related Mechanisms
Paper: Bone Metastatic Breast Cancer: Advances in Cell Signaling and Autophagy Related Mechanisms. Ahmad Othman, et al. Cancers (Basel). 2021 Sep;13(17):4310. PMC8431094, F2
Automatic matches of the figure's words to Mus musculus gene names (unchecked): Mtor, Runx2, Bsp

Caption: Autophagy is positively regulated by AMPK and HIF signaling pathways with the mTOR pathway serving as a negative regulator. Upon induction of autophagy damaged organelles and macromolecules are engulfed in a double membrane vesicle known as an autophagosome. Autophagosomes traffic along microtubules towards the lysosome to allow for fusion and enzymatic degradation of autophagosomes and their contents into macromolecular subunits (flux). Runx2 serves a dual role in promoting metastasis, (1) through the enhancement of microtubule acetylation and autophagosome trafficking, and (2) providing transcriptional support and upregulating genes implicated in bone metastasis such as VEGEF, assorted MMP’s, osteopontin (OPN), and bone sialoprotein (BSP), among others.
